Organism: Homo sapiens
Source: CollecTRI2
Regulator class: DNA-binding transcription factor
Content: signed links from curated resources and from text mining of abstracts (ExTRI2); counts in brackets are statements of an increase or a decrease

Activated targets (4):
- MDM2 (MDM2 proto-oncogene): ExTRI2; PMID 15735665
- CDKN1A (cyclin dependent kinase inhibitor 1A): ExTRI2; PMID 15735665
- CASP8 (caspase 8): ExTRI2; PMID 17290218
- BAX (BCL2 associated X, apoptosis regulator): ExTRI2; PMID 15735665

Repressed targets (4):
- PDGFB (platelet derived growth factor subunit B): ExTRI2; PMID 22912899
- TP53 (tumor protein p53): ExTRI2 (1 up, 3 down); PMID 15735665, 15247280, 15703819, 19821153, 19473992
- H2AX (H2A.X variant histone): ExTRI2; PMID 22972498
- NKX3-1 (NK3 homeobox 1): ExTRI2 (0 up, 3 down); PMID 18077445, 30232143

Targets with no sign in the literature, given a positive sign by the database's default rules (6):
- APOBEC2 (apolipoprotein B mRNA editing enzyme catalytic subunit 2): ExTRI2; PMID 26872363
- BANP (BTG3 associated nuclear protein): ExTRI2; PMID 34689394
- CDH1 (cadherin 1): ExTRI2; PMID 15364129, 11278651
- PARK7 (Parkinsonism associated deglycase): ExTRI2; PMID 26872363
- RAD51 (RAD51 recombinase): ExTRI2; PMID 35372672
- SIN3A (SIN3 transcription regulator family member A): ExTRI2; PMID 17803295

Regulator: TOPORS (TOP1 binding arginine/serine rich protein, E3 ubiquitin ligase)
